Candidate Homo sapiens genes, from OCR of the figure and alias matching: SOCS3, FAS, PTEN

Caption: Genotype-specific steatogenic pathways associated with hepatitis C virus infection[-]. The negative sign (-) indicates inhibited and the positive sign (+) indicates stimulated pathway. FAO: Fatty acid oxidase; FAS: Fatty acid synthase; FFA: Free fatty acids; MTP: Microsomal triglyceride transfer protein; PPAR-alpha: Peroxisome proliferator-activated receptor alpha; PTEN: Phosphatase and tensin homologue; ROS: Reactive oxygen species; SOCS3: Suppressor of cytokine signaling; SREBPs: Sterol regulatory element-binding proteins; TNF alpha: Tumor necrosis factor alpha; HCV: Hepatitis C virus.
Paper: Pathogenesis and significance of hepatitis C virus steatosis: An update on survival strategy of a successful pathogen. Amedeo Lonardo, et al. World J Gastroenterol. 2014 Jun 21;20(23):7089-7103. PMC4064057, F3
Pathway figure: Genotype-specific steatogenic pathways associated with hepatitis C virus infection
